MNXR134351: NTP:hexose-1-phosphate nucleotidyltransferase

Reaction: diphosphate + NDP-hexose = Hexose 1-phosphate + NTP
Not balanced or not checked.
Compounds:
- diphosphate (MNXM11; chebi:33019), HO7P2, charge -3, SMILES [H]OP(=O)([O-])OP(=O)([O-])[O-]
- NDP-hexose (MNXM741484; seedM:cpd01125), C11H18O14P2*2, charge -2, SMILES [*][C@@H]1[C@H](O)[C@@H](COP(=O)([O-])OP(=O)([O-])OC2OC(CO)C(O)C(O)C2O)O[C@H]1[*]
- Hexose 1-phosphate (MNXM56480; keggC:C01002), C6H13O9P, charge 0, SMILES O=P(O)(O)OC1OC(CO)C(O)C(O)C1O
- NTP (MNXM729018; seedM:cpd00173), C5H9O13P3*, charge -3, SMILES [*][C@@H]1O[C@H](COP(=O)([O-])OP(=O)([O-])OP(=O)([O-])O)[C@@H](O)[C@H]1O
EC numbers: 2.7.7.28 (nucleoside-triphosphate-aldose-1-phosphate nucleotidyltransferase)

The same reaction in each source database:
- ModelSEED rxn02256 (NTP:hexose-1-phosphate nucleotidyltransferase): NTP + Hexose 1-phosphate = PPi + NDP-hexose
